MNXR202999: N1-hydroxy-N1-succinylcadaverine:N1-hydroxy-N1-succinylcadaverine ligase

Reaction: 2 diphosphate (MNXM11) + bisucaberin (MNXM16370) + 2 H(+) (MNXM1) + 2 AMP (MNXM728294) = 2 ATP (MNXM3) + 2 N-(3-carboxypropanoyl)-N-hydroxycadaverine (MNXM6341)
Mass and charge balanced.
EC numbers: 6.3.2.64 (bisucaberin synthase)

The same reaction in each source database:
- KEGG R13320 (N1-hydroxy-N1-succinylcadaverine:N1-hydroxy-N1-succinylcadaverine ligase): 2 ATP + 2 N1-Hydroxy-N1-succinylcadaverine <=> 2 AMP + 2 Diphosphate + Bisucaberin
- Rhea 79291: 2 N-(3-carboxypropanoyl)-N-hydroxycadaverine + 2 ATP = bisucaberin + 2 AMP + 2 diphosphate + 2 H(+)
